fexaramine
Mus musculus, Comparative Toxicogenomics Database, MeSH C474615

Interactions in context:
- fexaramine inhibits the reaction [Aflatoxin B1 results in increased secretion of ALPL protein] (PMID 37030333)
- fexaramine inhibits the reaction [Cadmium results in decreased expression of CLDN1 mRNA] (PMID 35934034)
- fexaramine inhibits the reaction [Aflatoxin B1 results in increased expression of CYP7A1 mRNA] (PMID 37030333)
- fexaramine inhibits the reaction [Cadmium results in increased expression of CYP7A1 mRNA] (PMID 35934034)
- fexaramine inhibits the reaction [Aflatoxin B1 results in decreased expression of FGF15 mRNA] (PMID 37030333)
- fexaramine inhibits the reaction [Aflatoxin B1 results in decreased expression of FGF15 protein] (PMID 37030333)
- fexaramine inhibits the reaction [Cadmium results in decreased expression of FGF15 mRNA] (PMID 35934034)
- fexaramine inhibits the reaction [Cadmium results in decreased expression of FGF15 protein] (PMID 35934034)
- fexaramine inhibits the reaction [Aflatoxin B1 results in increased secretion of GOT1 protein] (PMID 37030333)
- fexaramine inhibits the reaction [Aflatoxin B1 results in increased secretion of GPT protein] (PMID 37030333)
- fexaramine inhibits the reaction [Cadmium results in increased expression of GPT protein] (PMID 35934034)
- fexaramine inhibits the reaction [Cadmium results in increased expression of IL1B mRNA] (PMID 35934034)
- fexaramine inhibits the reaction [Cadmium results in increased expression of IL1B protein] (PMID 35934034)
- fexaramine inhibits the reaction [Aflatoxin B1 results in increased expression of IL6 mRNA] (PMID 37030333)
- fexaramine inhibits the reaction [Cadmium results in increased expression of IL6 mRNA] (PMID 35934034)
- fexaramine inhibits the reaction [Cadmium results in increased expression of IL6 protein] (PMID 35934034)
- fexaramine inhibits the reaction [Aflatoxin B1 results in increased expression of KRT19 mRNA] (PMID 37030333)
- fexaramine affects the reaction [Cadmium affects the expression of NR0B2 mRNA] (PMID 35934034)
- fexaramine inhibits the reaction [Cadmium results in decreased expression of NR1H4 mRNA] (PMID 35934034)
- fexaramine inhibits the reaction [Cadmium results in decreased expression of OCLN1 mRNA] (PMID 35934034)
- fexaramine inhibits the reaction [Cadmium results in decreased expression of TJP1 mRNA] (PMID 35934034)
- fexaramine inhibits the reaction [Aflatoxin B1 results in increased expression of TNF mRNA] (PMID 37030333)
- fexaramine inhibits the reaction [Cadmium results in increased expression of TNF mRNA] (PMID 35934034)
- fexaramine inhibits the reaction [Cadmium results in increased expression of TNF protein] (PMID 35934034)

Effects on cell and tissue processes:
- fexaramine inhibits the reaction [[Cadmium affects bile acid metabolic process] which results in increased abundance of Bile Acids and Salts], in Serum (PMID 35934034)
- fexaramine inhibits the reaction [[Cadmium affects bile acid metabolic process] which results in increased abundance of Bile Acids and Salts], in Liver (PMID 35934034)
- fexaramine inhibits the reaction [Cadmium results in increased cell population proliferation], in Bile Ducts (PMID 35934034)
- fexaramine inhibits the reaction [[Cadmium results in decreased establishment of endothelial intestinal barrier] which results in increased transport of fluorescein isothiocyanate dextran], in Intestines (PMID 35934034)
- fexaramine inhibits the reaction [Cadmium results in increased leukocyte migration involved in inflammatory response], in Liver (PMID 35934034)
- fexaramine inhibits the reaction [[Cadmium affects lipopolysaccharide metabolic process] which results in increased abundance of Lipopolysaccharides], in Serum (PMID 35934034)
- fexaramine inhibits the reaction [[Cadmium affects lipopolysaccharide metabolic process] which results in increased abundance of Lipopolysaccharides], in Liver (PMID 35934034)
